mono-(2-ethylhexyl)phthalate (part 6 of 11)
Mus musculus, Comparative Toxicogenomics Database, MeSH C016599

- [monoethyl phthalate co-treated with mono-(2-ethylhexyl)phthalate co-treated with monobutyl phthalate co-treated with monoisononylphthalate co-treated with mono-isobutyl phthalate co-treated with mono-benzyl phthalate] affects the expression of KIFC1 mRNA (PMID 39752319)
- [mono-(2-ethylhexyl)phthalate co-treated with Tretinoin] results in decreased expression of KIRREL2 mRNA (PMID 36189433)
- [monoethyl phthalate co-treated with mono-(2-ethylhexyl)phthalate co-treated with monobutyl phthalate co-treated with monoisononylphthalate co-treated with mono-isobutyl phthalate co-treated with mono-benzyl phthalate] affects the expression of KITL mRNA (PMID 39752319)
- [mono-(2-ethylhexyl)phthalate co-treated with Tretinoin] results in decreased expression of KLC3 mRNA (PMID 36189433)
- [mono-(2-ethylhexyl)phthalate co-treated with Tretinoin] results in increased expression of KLF14 mRNA (PMID 36189433)
- [mono-(2-ethylhexyl)phthalate co-treated with Tretinoin] results in decreased expression of KLK1 mRNA (PMID 36189433)
- [mono-(2-ethylhexyl)phthalate co-treated with Tretinoin] results in decreased expression of KNDC1 mRNA (PMID 36189433)
- [monoethyl phthalate co-treated with mono-(2-ethylhexyl)phthalate co-treated with monobutyl phthalate co-treated with monoisononylphthalate co-treated with mono-isobutyl phthalate co-treated with mono-benzyl phthalate] affects the expression of KNSTRN mRNA (PMID 39752319)
- [monoethyl phthalate co-treated with mono-(2-ethylhexyl)phthalate co-treated with monobutyl phthalate co-treated with monoisononylphthalate co-treated with mono-isobutyl phthalate co-treated with mono-benzyl phthalate] affects the expression of KPNA2 mRNA (PMID 39752319)
- [mono-(2-ethylhexyl)phthalate co-treated with Tretinoin] results in decreased expression of KREMEN2 mRNA (PMID 36189433)
- [mono-(2-ethylhexyl)phthalate co-treated with Tretinoin] results in decreased expression of KRT1 mRNA (PMID 36189433)
- [mono-(2-ethylhexyl)phthalate co-treated with Tretinoin] results in increased expression of KRT15 mRNA (PMID 36189433)
- [mono-(2-ethylhexyl)phthalate co-treated with Tretinoin] results in decreased expression of KRT17 mRNA (PMID 36189433)
- [mono-(2-ethylhexyl)phthalate co-treated with Tretinoin] results in increased expression of KRT19 mRNA (PMID 36189433)
- [mono-(2-ethylhexyl)phthalate co-treated with Tretinoin] results in decreased expression of KRT42 mRNA (PMID 36189433)
- [monoethyl phthalate co-treated with mono-(2-ethylhexyl)phthalate co-treated with monobutyl phthalate co-treated with monoisononylphthalate co-treated with mono-isobutyl phthalate co-treated with mono-benzyl phthalate] affects the expression of KRT79 mRNA (PMID 39752319)
- [mono-(2-ethylhexyl)phthalate co-treated with Tretinoin] results in decreased expression of KY mRNA (PMID 36189433)
- [mono-(2-ethylhexyl)phthalate co-treated with Tretinoin] results in decreased expression of LAMA3 mRNA (PMID 36189433)
- [mono-(2-ethylhexyl)phthalate co-treated with Tretinoin] results in increased expression of LAMA4 mRNA (PMID 36189433)
- [mono-(2-ethylhexyl)phthalate co-treated with Tretinoin] results in decreased expression of LAMC2 mRNA (PMID 36189433)
- [mono-(2-ethylhexyl)phthalate co-treated with Tretinoin] results in decreased expression of LAMP5 mRNA (PMID 36189433)
- [mono-(2-ethylhexyl)phthalate co-treated with Tretinoin] results in increased expression of LARP6 mRNA (PMID 36189433)
- [monoethyl phthalate co-treated with mono-(2-ethylhexyl)phthalate co-treated with monobutyl phthalate co-treated with monoisononylphthalate co-treated with mono-isobutyl phthalate co-treated with mono-benzyl phthalate] affects the expression of LAYN mRNA (PMID 39752319)
- [mono-(2-ethylhexyl)phthalate co-treated with Tretinoin] results in increased expression of LBHD2 mRNA (PMID 36189433)
- [mono-(2-ethylhexyl)phthalate co-treated with Tretinoin] results in decreased expression of LDLRAD4 mRNA (PMID 36189433)
- [mono-(2-ethylhexyl)phthalate co-treated with Tretinoin] results in increased expression of LEFTY1 mRNA (PMID 36189433)
- [mono-(2-ethylhexyl)phthalate co-treated with Tretinoin] results in increased expression of LEPR mRNA (PMID 36189433)
- mono-(2-ethylhexyl)phthalate inhibits the reaction [LHB protein results in increased expression of STAR protein] (PMID 34627990)
- mono-(2-ethylhexyl)phthalate inhibits the reaction [LHB protein results in increased secretion of Progesterone] (PMID 34627990)
- [monoethyl phthalate co-treated with mono-(2-ethylhexyl)phthalate co-treated with mono-isobutyl phthalate co-treated with monoisononylphthalate co-treated with mono-benzyl phthalate] results in decreased expression of LHCGR mRNA (PMID 31884101)
- [monobutyl phthalate co-treated with mono-benzyl phthalate co-treated with mono-(2-ethylhexyl)phthalate co-treated with monoisononylphthalate] results in decreased expression of LHR mRNA (PMID 31015488)
- [mono-(2-ethylhexyl)phthalate co-treated with Tretinoin] results in decreased expression of LHX1 mRNA (PMID 36189433)
- [mono-(2-ethylhexyl)phthalate co-treated with Tretinoin] results in increased expression of LHX2 mRNA (PMID 36189433)
- [mono-(2-ethylhexyl)phthalate co-treated with Tretinoin] results in increased expression of LIMS2 mRNA (PMID 36189433)
- [mono-(2-ethylhexyl)phthalate co-treated with Tretinoin] results in decreased expression of LIN7A mRNA (PMID 36189433)
- [mono-(2-ethylhexyl)phthalate co-treated with Tretinoin] results in decreased expression of LIN7B mRNA (PMID 36189433)
- Acetylcysteine inhibits the reaction [mono-(2-ethylhexyl)phthalate results in increased phosphorylation of LIPE protein] (PMID 30648648)
- [Genistein co-treated with mono-(2-ethylhexyl)phthalate] results in increased expression of LIPE mRNA (PMID 27181934)
- [mono-(2-ethylhexyl)phthalate co-treated with Tretinoin] results in decreased expression of LIPH mRNA (PMID 36189433)
- [mono-(2-ethylhexyl)phthalate co-treated with Tretinoin] results in decreased expression of LMCD1 mRNA (PMID 36189433)
- [mono-(2-ethylhexyl)phthalate co-treated with Tretinoin] results in increased expression of LMX1B mRNA (PMID 36189433)
- [monoethyl phthalate co-treated with mono-(2-ethylhexyl)phthalate co-treated with monobutyl phthalate co-treated with monoisononylphthalate co-treated with mono-isobutyl phthalate co-treated with mono-benzyl phthalate] affects the expression of LOXL1 mRNA (PMID 39752319)
- [mono-(2-ethylhexyl)phthalate co-treated with Tretinoin] results in increased expression of LPAR3 mRNA (PMID 36189433)
- [mono-(2-ethylhexyl)phthalate co-treated with Tretinoin] results in decreased expression of LPCAT2 mRNA (PMID 36189433)
- ferrostatin-1 inhibits the reaction [mono-(2-ethylhexyl)phthalate results in increased expression of LPCAT3 protein] (PMID 38050670)
- [mono-(2-ethylhexyl)phthalate co-treated with Tretinoin] results in increased expression of LRAT mRNA (PMID 36189433)
- [mono-(2-ethylhexyl)phthalate co-treated with Tretinoin] results in decreased expression of LRRC18 mRNA (PMID 36189433)
- [mono-(2-ethylhexyl)phthalate co-treated with Tretinoin] results in increased expression of LRRC32 mRNA (PMID 36189433)
- [mono-(2-ethylhexyl)phthalate co-treated with Tretinoin] results in decreased expression of LRRC36 mRNA (PMID 36189433)
- [mono-(2-ethylhexyl)phthalate co-treated with Tretinoin] results in decreased expression of LRRC3B mRNA (PMID 36189433)
- [mono-(2-ethylhexyl)phthalate co-treated with Tretinoin] results in decreased expression of LRRC4 mRNA (PMID 36189433)
- [mono-(2-ethylhexyl)phthalate co-treated with Tretinoin] results in decreased expression of LRRC4B mRNA (PMID 36189433)
- [monoethyl phthalate co-treated with mono-(2-ethylhexyl)phthalate co-treated with monobutyl phthalate co-treated with monoisononylphthalate co-treated with mono-isobutyl phthalate co-treated with mono-benzyl phthalate] affects the expression of LRRC59 mRNA (PMID 39752319)
- [mono-(2-ethylhexyl)phthalate co-treated with Tretinoin] results in decreased expression of LRRC75B mRNA (PMID 36189433)
- [mono-(2-ethylhexyl)phthalate co-treated with Tretinoin] results in decreased expression of LRRN1 mRNA (PMID 36189433)
- [monoethyl phthalate co-treated with mono-(2-ethylhexyl)phthalate co-treated with monobutyl phthalate co-treated with monoisononylphthalate co-treated with mono-isobutyl phthalate co-treated with mono-benzyl phthalate] affects the expression of LRRN1 mRNA (PMID 39752319)
- [mono-(2-ethylhexyl)phthalate co-treated with Tretinoin] results in decreased expression of LRRN3 mRNA (PMID 36189433)
- [mono-(2-ethylhexyl)phthalate co-treated with Tretinoin] results in decreased expression of LRRTM3 mRNA (PMID 36189433)
- [monoethyl phthalate co-treated with mono-(2-ethylhexyl)phthalate co-treated with monobutyl phthalate co-treated with monoisononylphthalate co-treated with mono-isobutyl phthalate co-treated with mono-benzyl phthalate] affects the expression of LSM2 mRNA (PMID 39752319)
- [mono-(2-ethylhexyl)phthalate co-treated with Tretinoin] results in decreased expression of LTBP2 mRNA (PMID 36189433)
- [mono-(2-ethylhexyl)phthalate co-treated with Tretinoin] results in increased expression of LY6A mRNA (PMID 36189433)
- [mono-(2-ethylhexyl)phthalate co-treated with Tretinoin] results in increased expression of LY6C1 mRNA (PMID 36189433)
- [mono-(2-ethylhexyl)phthalate co-treated with Tretinoin] results in decreased expression of LY6G6E mRNA (PMID 36189433)
- [mono-(2-ethylhexyl)phthalate co-treated with Tretinoin] results in increased expression of M1AP mRNA (PMID 36189433)
- [mono-(2-ethylhexyl)phthalate co-treated with Tretinoin] results in decreased expression of MAB21L3 mRNA (PMID 36189433)
- [monoethyl phthalate co-treated with mono-(2-ethylhexyl)phthalate co-treated with monobutyl phthalate co-treated with monoisononylphthalate co-treated with mono-isobutyl phthalate co-treated with mono-benzyl phthalate] affects the expression of MAD2L1 mRNA (PMID 39752319)
- [mono-(2-ethylhexyl)phthalate co-treated with Tretinoin] results in decreased expression of MAFA mRNA (PMID 36189433)
- [mono-(2-ethylhexyl)phthalate co-treated with Tretinoin] results in decreased expression of MAG mRNA (PMID 36189433)
- [mono-(2-ethylhexyl)phthalate co-treated with Tretinoin] results in increased expression of MAGEA10 mRNA (PMID 36189433)
- [mono-(2-ethylhexyl)phthalate co-treated with Tretinoin] results in increased expression of MAGEA14 mRNA (PMID 36189433)
- [mono-(2-ethylhexyl)phthalate co-treated with Tretinoin] results in increased expression of MAGEA5 mRNA (PMID 36189433)
- [mono-(2-ethylhexyl)phthalate co-treated with Tretinoin] results in increased expression of MAGEA9 mRNA (PMID 36189433)
- [mono-(2-ethylhexyl)phthalate co-treated with Tretinoin] results in increased expression of MAGEB17-PS mRNA (PMID 36189433)
- [mono-(2-ethylhexyl)phthalate co-treated with Tretinoin] results in increased expression of MAJIN mRNA (PMID 36189433)
- [mono-(2-ethylhexyl)phthalate co-treated with Tretinoin] results in decreased expression of MAMSTR mRNA (PMID 36189433)
- [mono-(2-ethylhexyl)phthalate co-treated with Tretinoin] results in decreased expression of MAOB mRNA (PMID 36189433)
- mono-(2-ethylhexyl)phthalate results in increased expression of and results in increased localization of MAP1LC3B protein (PMID 37692514)
- [mono-(2-ethylhexyl)phthalate co-treated with Tretinoin] results in decreased expression of MAP2 mRNA (PMID 36189433)
- [monoethyl phthalate co-treated with mono-(2-ethylhexyl)phthalate co-treated with monobutyl phthalate co-treated with monoisononylphthalate co-treated with mono-isobutyl phthalate co-treated with mono-benzyl phthalate] affects the expression of MAP2 mRNA (PMID 39752319)
- [mono-(2-ethylhexyl)phthalate co-treated with Tretinoin] results in increased expression of MAP3K13 mRNA (PMID 36189433)
- [mono-(2-ethylhexyl)phthalate co-treated with Tretinoin] results in increased expression of MAP7D3 mRNA (PMID 36189433)
- [mono-(2-ethylhexyl)phthalate co-treated with Tretinoin] results in decreased expression of MAPK11 mRNA (PMID 36189433)
- [mono-(2-ethylhexyl)phthalate co-treated with Tretinoin] results in decreased expression of MAPK4 mRNA (PMID 36189433)
- [mono-(2-ethylhexyl)phthalate co-treated with Tretinoin] results in decreased expression of MARCH1 mRNA (PMID 36189433)
- [monoethyl phthalate co-treated with mono-(2-ethylhexyl)phthalate co-treated with monobutyl phthalate co-treated with monoisononylphthalate co-treated with mono-isobutyl phthalate co-treated with mono-benzyl phthalate] affects the expression of MARK1 mRNA (PMID 39752319)
- [mono-(2-ethylhexyl)phthalate co-treated with Tretinoin] results in decreased expression of MARVELD2 mRNA (PMID 36189433)
- [mono-(2-ethylhexyl)phthalate co-treated with Tretinoin] results in decreased expression of MASP1 mRNA (PMID 36189433)
- [mono-(2-ethylhexyl)phthalate co-treated with Tretinoin] results in decreased expression of MATN4 mRNA (PMID 36189433)
- [mono-(2-ethylhexyl)phthalate co-treated with Tretinoin] results in decreased expression of MB mRNA (PMID 36189433)
- [mono-(2-ethylhexyl)phthalate co-treated with Genistein] results in increased expression of MCAM mRNA (PMID 34942354)
- [mono-(2-ethylhexyl)phthalate co-treated with Tretinoin] results in increased expression of MCF2 mRNA (PMID 36189433)
- [monoethyl phthalate co-treated with mono-(2-ethylhexyl)phthalate co-treated with monobutyl phthalate co-treated with monoisononylphthalate co-treated with mono-isobutyl phthalate co-treated with mono-benzyl phthalate] affects the expression of MCM3 mRNA (PMID 39752319)
- [mono-(2-ethylhexyl)phthalate co-treated with Tretinoin] results in decreased expression of MDGA1 mRNA (PMID 36189433)
- [mono-(2-ethylhexyl)phthalate co-treated with Tretinoin] results in decreased expression of ME3 mRNA (PMID 36189433)
- [monoethyl phthalate co-treated with mono-(2-ethylhexyl)phthalate co-treated with monobutyl phthalate co-treated with monoisononylphthalate co-treated with mono-isobutyl phthalate co-treated with mono-benzyl phthalate] affects the expression of MEG3 mRNA (PMID 39752319)
- [mono-(2-ethylhexyl)phthalate co-treated with Tretinoin] results in increased expression of MEGF11 mRNA (PMID 36189433)
- [mono-(2-ethylhexyl)phthalate co-treated with Tretinoin] results in increased expression of MEI1 mRNA (PMID 36189433)
- [mono-(2-ethylhexyl)phthalate co-treated with Tretinoin] results in increased expression of MEI4 mRNA (PMID 36189433)
- [mono-(2-ethylhexyl)phthalate co-treated with Tretinoin] results in increased expression of MEIOC mRNA (PMID 36189433)
- [mono-(2-ethylhexyl)phthalate co-treated with Tretinoin] results in decreased expression of MEP1B mRNA (PMID 36189433)
- [mono-(2-ethylhexyl)phthalate co-treated with Tretinoin] results in increased expression of MESP2 mRNA (PMID 36189433)
- [mono-(2-ethylhexyl)phthalate co-treated with Tretinoin] results in increased expression of MEST mRNA (PMID 36189433)
- METTL14 protein affects the reaction [mono-(2-ethylhexyl)phthalate results in decreased expression of SCARB1 mRNA] (PMID 31875672)
- mono-(2-ethylhexyl)phthalate affects the reaction [METTL14 protein affects the expression of SCARB1 mRNA] (PMID 31875672)
- [mono-(2-ethylhexyl)phthalate co-treated with Tretinoin] results in increased expression of METTL24 mRNA (PMID 36189433)
- [mono-(2-ethylhexyl)phthalate co-treated with Tretinoin] results in increased expression of MFSD13A mRNA (PMID 36189433)
- [monoethyl phthalate co-treated with mono-(2-ethylhexyl)phthalate co-treated with monobutyl phthalate co-treated with monoisononylphthalate co-treated with mono-isobutyl phthalate co-treated with mono-benzyl phthalate] affects the expression of MFSD2A mRNA (PMID 39752319)
- [mono-(2-ethylhexyl)phthalate co-treated with Tretinoin] results in decreased expression of MGAT4C mRNA (PMID 36189433)
- [mono-(2-ethylhexyl)phthalate co-treated with Tretinoin] results in increased expression of MGLL mRNA (PMID 36189433)
- [monoethyl phthalate co-treated with mono-(2-ethylhexyl)phthalate co-treated with monobutyl phthalate co-treated with monoisononylphthalate co-treated with mono-isobutyl phthalate co-treated with mono-benzyl phthalate] results in increased expression of MGLL mRNA (PMID 39150890)
- [monoethyl phthalate co-treated with mono-(2-ethylhexyl)phthalate co-treated with monobutyl phthalate co-treated with monoisononylphthalate co-treated with mono-isobutyl phthalate co-treated with mono-benzyl phthalate] affects the expression of MGST1 mRNA (PMID 39752319)
- [mono-(2-ethylhexyl)phthalate co-treated with Tretinoin] results in decreased expression of MICAL2 mRNA (PMID 36189433)
- [mono-(2-ethylhexyl)phthalate co-treated with Tretinoin] results in decreased expression of MINAR1 mRNA (PMID 36189433)
- [mono-(2-ethylhexyl)phthalate co-treated with Tretinoin] results in decreased expression of MIOX mRNA (PMID 36189433)
- [mono-(2-ethylhexyl)phthalate co-treated with Tretinoin] results in decreased expression of MIR208B mRNA (PMID 36189433)
- [mono-(2-ethylhexyl)phthalate co-treated with Tretinoin] results in decreased expression of MIR670HG mRNA (PMID 36189433)
- [monoethyl phthalate co-treated with mono-(2-ethylhexyl)phthalate co-treated with monobutyl phthalate co-treated with monoisononylphthalate co-treated with mono-isobutyl phthalate co-treated with mono-benzyl phthalate] affects the expression of MIS18BP1 mRNA (PMID 39752319)
- [mono-(2-ethylhexyl)phthalate co-treated with Tretinoin] results in increased expression of MISP3 mRNA (PMID 36189433)
- [monoethyl phthalate co-treated with mono-(2-ethylhexyl)phthalate co-treated with monobutyl phthalate co-treated with monoisononylphthalate co-treated with mono-isobutyl phthalate co-treated with mono-benzyl phthalate] affects the expression of MKI67 mRNA (PMID 39752319)
- [monoethyl phthalate co-treated with mono-(2-ethylhexyl)phthalate co-treated with mono-isobutyl phthalate co-treated with monoisononylphthalate co-treated with mono-benzyl phthalate] results in decreased expression of MKI67 mRNA (PMID 31884101)
- [mono-(2-ethylhexyl)phthalate co-treated with Tretinoin] results in decreased expression of MLANA mRNA (PMID 36189433)
- [mono-(2-ethylhexyl)phthalate co-treated with Tretinoin] results in increased expression of MMP15 mRNA (PMID 36189433)
- [monoethyl phthalate co-treated with mono-(2-ethylhexyl)phthalate co-treated with monobutyl phthalate co-treated with monoisononylphthalate co-treated with mono-isobutyl phthalate co-treated with mono-benzyl phthalate] affects the expression of MMP3 mRNA (PMID 39752319)
- [mono-(2-ethylhexyl)phthalate co-treated with Tretinoin] results in decreased expression of MNDAL mRNA (PMID 36189433)
- [monoethyl phthalate co-treated with mono-(2-ethylhexyl)phthalate co-treated with monobutyl phthalate co-treated with monoisononylphthalate co-treated with mono-isobutyl phthalate co-treated with mono-benzyl phthalate] affects the expression of MNS1 mRNA (PMID 39752319)
- [mono-(2-ethylhexyl)phthalate co-treated with Tretinoin] results in increased expression of MOBP mRNA (PMID 36189433)
- [mono-(2-ethylhexyl)phthalate co-treated with Tretinoin] results in increased expression of MOXD1 mRNA (PMID 36189433)
- [mono-(2-ethylhexyl)phthalate co-treated with Tretinoin] results in increased expression of MPP6 mRNA (PMID 36189433)
- [mono-(2-ethylhexyl)phthalate co-treated with Tretinoin] results in increased expression of MPZL2 mRNA (PMID 36189433)
- [mono-(2-ethylhexyl)phthalate co-treated with Tretinoin] results in decreased expression of MRAP2 mRNA (PMID 36189433)
- [mono-(2-ethylhexyl)phthalate co-treated with Tretinoin] results in decreased expression of MROH5 mRNA (PMID 36189433)
- [monoethyl phthalate co-treated with mono-(2-ethylhexyl)phthalate co-treated with monobutyl phthalate co-treated with monoisononylphthalate co-treated with mono-isobutyl phthalate co-treated with mono-benzyl phthalate] affects the expression of MRPS21 mRNA (PMID 39752319)
- [mono-(2-ethylhexyl)phthalate co-treated with Tretinoin] results in decreased expression of MS4A4A mRNA (PMID 36189433)
- [mono-(2-ethylhexyl)phthalate co-treated with Tretinoin] results in decreased expression of MSC mRNA (PMID 36189433)
- [mono-(2-ethylhexyl)phthalate co-treated with Tretinoin] results in increased expression of MT3 mRNA (PMID 36189433)
- epigallocatechin gallate inhibits the reaction [mono-(2-ethylhexyl)phthalate results in increased phosphorylation of MTOR protein] (PMID 37286014)
- [mono-(2-ethylhexyl)phthalate co-treated with Tretinoin] results in increased expression of MUC1 mRNA (PMID 36189433)
- [mono-(2-ethylhexyl)phthalate co-treated with Tretinoin] results in decreased expression of MUC13 mRNA (PMID 36189433)
- [mono-(2-ethylhexyl)phthalate co-treated with Tretinoin] results in increased expression of MUC4 mRNA (PMID 36189433)
- [mono-(2-ethylhexyl)phthalate co-treated with Tretinoin] results in decreased expression of MUG2 mRNA (PMID 36189433)
- [mono-(2-ethylhexyl)phthalate co-treated with Tretinoin] results in decreased expression of MUG3-PS mRNA (PMID 36189433)
- [mono-(2-ethylhexyl)phthalate co-treated with Tretinoin] results in increased expression of MVD mRNA (PMID 36189433)
- [mono-(2-ethylhexyl)phthalate co-treated with Tretinoin] results in decreased expression of MX2 mRNA (PMID 36189433)
- [mono-(2-ethylhexyl)phthalate co-treated with Tretinoin] results in increased expression of MYBPHL mRNA (PMID 36189433)
- [mono-(2-ethylhexyl)phthalate co-treated with Tretinoin] results in increased expression of MYCBPAP mRNA (PMID 36189433)
- [mono-(2-ethylhexyl)phthalate co-treated with Tretinoin] results in decreased expression of MYH1 mRNA (PMID 36189433)
- [mono-(2-ethylhexyl)phthalate co-treated with Tretinoin] results in decreased expression of MYH8 mRNA (PMID 36189433)
- [mono-(2-ethylhexyl)phthalate co-treated with Tretinoin] results in decreased expression of MYLK2 mRNA (PMID 36189433)
- [mono-(2-ethylhexyl)phthalate co-treated with Tretinoin] results in increased expression of MYLK3 mRNA (PMID 36189433)
- [mono-(2-ethylhexyl)phthalate co-treated with Tretinoin] results in increased expression of MYO7B mRNA (PMID 36189433)
- [mono-(2-ethylhexyl)phthalate co-treated with Tretinoin] results in decreased expression of MYOF mRNA (PMID 36189433)
- [mono-(2-ethylhexyl)phthalate co-treated with Tretinoin] results in increased expression of MYOZ2 mRNA (PMID 36189433)
- [mono-(2-ethylhexyl)phthalate co-treated with Tretinoin] results in increased expression of MYRIP mRNA (PMID 36189433)
- [mono-(2-ethylhexyl)phthalate co-treated with Tretinoin] results in decreased expression of NA mRNA (PMID 36189433)
- [mono-(2-ethylhexyl)phthalate co-treated with Tretinoin] results in increased expression of NA mRNA (PMID 36189433)
- [mono-(2-ethylhexyl)phthalate co-treated with Tretinoin] results in increased expression of NAA11 mRNA (PMID 36189433)
- [mono-(2-ethylhexyl)phthalate co-treated with Tretinoin] results in increased expression of NAAA mRNA (PMID 36189433)
- [mono-(2-ethylhexyl)phthalate co-treated with Tretinoin] results in increased expression of NAGS mRNA (PMID 36189433)
- [mono-(2-ethylhexyl)phthalate co-treated with Tretinoin] results in decreased expression of NANOS2 mRNA (PMID 36189433)
- [mono-(2-ethylhexyl)phthalate co-treated with Tretinoin] results in decreased expression of NANOS3 mRNA (PMID 36189433)
- [monoethyl phthalate co-treated with mono-(2-ethylhexyl)phthalate co-treated with monobutyl phthalate co-treated with monoisononylphthalate co-treated with mono-isobutyl phthalate co-treated with mono-benzyl phthalate] affects the expression of NCAPG mRNA (PMID 39752319)
- [monoethyl phthalate co-treated with mono-(2-ethylhexyl)phthalate co-treated with monobutyl phthalate co-treated with monoisononylphthalate co-treated with mono-isobutyl phthalate co-treated with mono-benzyl phthalate] affects the expression of NCAPH mRNA (PMID 39752319)
- [mono-(2-ethylhexyl)phthalate co-treated with Tretinoin] results in increased expression of NCOA3 mRNA (PMID 36189433)
- [mono-(2-ethylhexyl)phthalate co-treated with Tretinoin] results in increased expression of NCOA4 mRNA (PMID 36189433)
- mono-(2-ethylhexyl)phthalate inhibits the reaction [PPARA protein binds to NCOR1 protein] (PMID 20123618)
- [mono-(2-ethylhexyl)phthalate co-treated with Tretinoin] results in decreased expression of NDNF mRNA (PMID 36189433)
- [mono-(2-ethylhexyl)phthalate co-treated with Tretinoin] results in decreased expression of NDP mRNA (PMID 36189433)
- [mono-(2-ethylhexyl)phthalate co-treated with Tretinoin] results in increased expression of NDUFB11B mRNA (PMID 36189433)
- [monoethyl phthalate co-treated with mono-(2-ethylhexyl)phthalate co-treated with monobutyl phthalate co-treated with monoisononylphthalate co-treated with mono-isobutyl phthalate co-treated with mono-benzyl phthalate] affects the expression of NDUFS4 mRNA (PMID 39752319)
- [mono-(2-ethylhexyl)phthalate co-treated with Tretinoin] results in decreased expression of NEB mRNA (PMID 36189433)
- [mono-(2-ethylhexyl)phthalate co-treated with Tretinoin] results in decreased expression of NECTIN4 mRNA (PMID 36189433)
- [monoethyl phthalate co-treated with mono-(2-ethylhexyl)phthalate co-treated with monobutyl phthalate co-treated with monoisononylphthalate co-treated with mono-isobutyl phthalate co-treated with mono-benzyl phthalate] affects the expression of NEK10 mRNA (PMID 39752319)
- [mono-(2-ethylhexyl)phthalate co-treated with Tretinoin] results in increased expression of NEU3 mRNA (PMID 36189433)
- [mono-(2-ethylhexyl)phthalate co-treated with Tretinoin] results in increased expression of NEURL3 mRNA (PMID 36189433)
- Acetylcysteine inhibits the reaction [mono-(2-ethylhexyl)phthalate results in increased expression of NFE2L2 protein] (PMID 37692514, 39307383)
- epigallocatechin gallate inhibits the reaction [mono-(2-ethylhexyl)phthalate results in increased expression of NFE2L2 protein] (PMID 37286014)
- Ru 360 inhibits the reaction [mono-(2-ethylhexyl)phthalate results in increased expression of NFE2L2 protein] (PMID 39307383)
- selenomethylselenocysteine inhibits the reaction [mono-(2-ethylhexyl)phthalate results in decreased expression of NFE2L2 protein] (PMID 39360521)
- [mono-(2-ethylhexyl)phthalate co-treated with Tretinoin] results in increased expression of NGF mRNA (PMID 36189433)
- [mono-(2-ethylhexyl)phthalate co-treated with Tretinoin] results in increased expression of NKAIN2 mRNA (PMID 36189433)
- [mono-(2-ethylhexyl)phthalate co-treated with Tretinoin] results in increased expression of NKX2-4 mRNA (PMID 36189433)
- [mono-(2-ethylhexyl)phthalate co-treated with Tretinoin] results in decreased expression of NLGN3 mRNA (PMID 36189433)
- [mono-(2-ethylhexyl)phthalate co-treated with Tretinoin] results in decreased expression of NLRP12 mRNA (PMID 36189433)
- 4-phenylbutyric acid inhibits the reaction [mono-(2-ethylhexyl)phthalate results in increased expression of NLRP3 protein] (PMID 37692514)
- Acetylcysteine inhibits the reaction [mono-(2-ethylhexyl)phthalate results in increased expression of NLRP3 protein] (PMID 37692514)
- epigallocatechin gallate inhibits the reaction [mono-(2-ethylhexyl)phthalate results in increased expression of NLRP3 protein] (PMID 37286014)
- Toyocamycin inhibits the reaction [mono-(2-ethylhexyl)phthalate results in increased expression of NLRP3 protein] (PMID 37692514)
- [mono-(2-ethylhexyl)phthalate co-treated with Tretinoin] results in decreased expression of NLRP6 mRNA (PMID 36189433)
- [mono-(2-ethylhexyl)phthalate co-treated with Tretinoin] results in decreased expression of NME8 mRNA (PMID 36189433)
- [mono-(2-ethylhexyl)phthalate co-treated with Tretinoin] results in decreased expression of NOS1 mRNA (PMID 36189433)
- [mono-(2-ethylhexyl)phthalate co-treated with Tretinoin] results in increased expression of NPBWR1 mRNA (PMID 36189433)
- [monoethyl phthalate co-treated with mono-(2-ethylhexyl)phthalate co-treated with monobutyl phthalate co-treated with monoisononylphthalate co-treated with mono-isobutyl phthalate co-treated with mono-benzyl phthalate] affects the expression of NPEPPS mRNA (PMID 39752319)
- [mono-(2-ethylhexyl)phthalate co-treated with Tretinoin] results in decreased expression of NPHS1 mRNA (PMID 36189433)
- [mono-(2-ethylhexyl)phthalate co-treated with Tretinoin] results in decreased expression of NPHS1OS mRNA (PMID 36189433)
- [monoethyl phthalate co-treated with mono-(2-ethylhexyl)phthalate co-treated with monobutyl phthalate co-treated with monoisononylphthalate co-treated with mono-isobutyl phthalate co-treated with mono-benzyl phthalate] affects the expression of NPM1 mRNA (PMID 39752319)
- [monoethyl phthalate co-treated with mono-(2-ethylhexyl)phthalate co-treated with monobutyl phthalate co-treated with monoisononylphthalate co-treated with mono-isobutyl phthalate co-treated with mono-benzyl phthalate] affects the expression of NPY1R mRNA (PMID 39752319)
